Kinetic measurements of one enzymatic reaction
Boophilus microplus: 5'-nucleotidase (EC 3.1.3.5), P52307. Source: Purification and properties of a novel nucleotide-hydrolysing enzyme (5'-nucleotidase) from Boophilus microplus (PMID 2539105).
  - forward direction; rate law Michaelis-Menten; pH 7.5, 25 °C; Vmax 5.167e-05 mol s^-1 g^-1, Km(4-Nitrophenyl phenyl phosphonate) 0.00087 M
Bos taurus: phosphodiesterase I (EC 3.1.4.1), ENPP3 (P15396). Source: Enzymic hydrolysis of phosphonate esters. Reaction mechanism of intestinal 5'-nucleotide phosphodiesterase (PMID 191060).
  - forward direction; tissue intestine; rate law Ping Pong Bi Bi; pH 8, 30 °C; Km(4-Nitrophenyl phenyl phosphonate) 0.011 M, Vmax 0.01233 mol s^-1 g^-1
Homo sapiens: alkylglycerophosphoethanolamine phosphodiesterase (EC 3.1.4.39).
  - forward direction; rate law Hill Cooperativity; recombinant; pH 9, 37 °C; Hill coefficient(4-Nitrophenyl phenyl phosphonate) 1.2 ± 0.09, S_half(4-Nitrophenyl phenyl phosphonate) 0.0057 ± 0.0006 M, concentration(4-Nitrophenyl phenyl phosphonate) 0.00038 to 0.045 M, Vmax 1.117e-11 ± 1e-12 mol/s
  - forward direction; rate law Hill Cooperativity; recombinant; pH 9, 37 °C; Vmax 2.667e-11 ± 3.333e-13 mol/s, Hill coefficient(4-Nitrophenyl phenyl phosphonate) 1.54 ± 0.12, S_half(4-Nitrophenyl phenyl phosphonate) 0.0198 ± 0.0035 M, concentration(4-Nitrophenyl phenyl phosphonate) 0.00038 to 0.045 M
Homo sapiens: alkylglycerophosphoethanolamine phosphodiesterase (EC 3.1.4.39), ENPP2 (Q13822). Source: Murine and human autotaxin alpha, beta, and gamma isoforms: gene organization, tissue distribution, and biochemical characterization (PMID 18175805).
  - forward direction; rate law Hill Cooperativity; recombinant; pH 9, 37 °C; Vmax 3.167e-11 ± 1.667e-12 mol/s, S_half(4-Nitrophenyl phenyl phosphonate) 0.0113 ± 0.0002 M, Hill coefficient(4-Nitrophenyl phenyl phosphonate) 1.8 ± 0.36, concentration(4-Nitrophenyl phenyl phosphonate) 0.00038 to 0.045 M
Mus musculus: alkylglycerophosphoethanolamine phosphodiesterase (EC 3.1.4.39).
  - forward direction; rate law Hill Cooperativity; recombinant; pH 9, 37 °C; concentration(4-Nitrophenyl phenyl phosphonate) 0.00038 to 0.045 M, Hill coefficient(4-Nitrophenyl phenyl phosphonate) 1.5 ± 0.09, Vmax 5.833e-12 ± 1.667e-13 mol/s, S_half(4-Nitrophenyl phenyl phosphonate) 0.0044 ± 0.0009 M
  - forward direction; rate law Hill Cooperativity; recombinant; pH 9, 37 °C; Hill coefficient(4-Nitrophenyl phenyl phosphonate) 1.5 ± 0.06, Vmax 3e-11 ± 1.667e-13 mol/s, concentration(4-Nitrophenyl phenyl phosphonate) 0.00038 to 0.045 M, S_half(4-Nitrophenyl phenyl phosphonate) 0.0118 ± 0.0005 M
Mus musculus: alkylglycerophosphoethanolamine phosphodiesterase (EC 3.1.4.39), Enpp2 (Q9R1E6). Source: Murine and human autotaxin alpha, beta, and gamma isoforms: gene organization, tissue distribution, and biochemical characterization (PMID 18175805).
  - forward direction; rate law Hill Cooperativity; recombinant; pH 9, 37 °C; Hill coefficient(4-Nitrophenyl phenyl phosphonate) 1.5 ± 0.1, Vmax 3.167e-11 ± 1.667e-13 mol/s, concentration(4-Nitrophenyl phenyl phosphonate) 0.00038 to 0.045 M, S_half(4-Nitrophenyl phenyl phosphonate) 0.0129 ± 0.0008 M
Rattus norvegicus: Acting on ester bonds (EC 3.1), Mpped2 (B1WBP0). Source: Characterization of an evolutionarily conserved metallophosphoesterase that is expressed in the fetal brain and associated with the WAGR syndrome (PMID 19004815).
  - forward direction; tissue fetal brain; cofactor Mn2+
  - forward direction; tissue fetal brain; cofactor Ni2+
  - forward direction; tissue fetal brain; inhibited by Zn2+; cofactor Mn2+

Reaction: H2O + 4-Nitrophenyl phenyl phosphonate <-> p-Nitrophenol + Phenyl phosphonate (SABIO-RK)